Caption: miR-135b-5p protects hippocampal neurons against OGD/R-induced injury by downregulation of GSK-3β and upregulation of Nrf2/ARE signaling pathway-mediated antioxidant responses
Paper: MicroRNA-135b-5p prevents oxygen-glucose deprivation and reoxygenation-induced neuronal injury through regulation of the GSK-3β/Nrf2/ARE signaling pathway. Qiang Duan, et al. Arch Med Sci. 2018 Jun;14(4):735-744. PMC6040137, F9
Pathway figure: miR-135b-5p protects hippocampal neurons against OGD/R-induced injury by downregulation of GSK-3B and upregulation of Nrf2/ARE signaling pathway-mediated antioxidant responses
